Organism: Caenorhabditis elegans

Member: Regulation of longevity by E3 ubiquitin-protein ligase, gene rle-1, UniProt O45962, EC 2.3.2.27
  S-ubiquitinyl-[E2 ubiquitin-conjugating enzyme]-L-cysteine + [acceptor protein]-L-lysine = [E2 ubiquitin-conjugating enzyme]-L-cysteine + N(6)-ubiquitinyl-[acceptor protein]-L-lysine. PMID:17276341, PMID:24448648
  Evidence for the pathway: experimental (PMID:17276341)

Pathway: proteasomal ubiquitin-dependent pathway (protein degradation) in Caenorhabditis elegans.
